Transport systems of one family in the Transporter Classification Database (Putative transport proteins).

Uncharacterized PspC domain-containing protein of 648 aas and 6 TMSs in a 1 + 2 + 3 arrangement.
Example: UP of Petrimonas mucosa
Protein: WP_071137439.1 - PspC domain-containing protein - Petrimonas mucosa - 6 TMS

Uncharacterized protein of 533 aas and 5 TMSs.
Example: UP of Candidatus Saccharibacteria bacterium
Protein: AKM80849 - AKM80849.1 membrane protein of unknown function - Candidatus Saccharibacteria bacterium GW2011_GWC2_44_17 - 5 TMS

Uncharacterized protein of 507 aas.
Example: UP of Nonlabens ulvanivorans
Protein: GAK75739.1 - conserved domain protein - Nonlabens ulvanivorans - 5 TMS

Uncharacterized PspC domain-containing protein of 620 aas and 7 TMSs.
Example: UP of Capnocytophaga canis
Protein: WP_052458384.1 - PspC domain-containing protein - Capnocytophaga canis - 6 TMS

The entry described above is The Uncharacterized Bacterial Protein-16 (UBP16) Family (TC 9.B.270).